Reaction catalysed:
- 5-[(5-phospho-1-deoxy-D-ribulos-1-ylimino)methylamino]-1-(5-phospho-beta-D-ribosyl)imidazole-4-carboxamide + L-glutamine = D-erythro-1-(imidazol-4-yl)glycerol 3-phosphate + 5-amino-1-(5-phospho-beta-D-ribosyl)imidazole-4-carboxamide + L-glutamate + H(+)
Rhea reactions: 5-[(5-phospho-1-deoxy-D-ribulos-1-ylimino)methylamino]-1-(5-phospho-beta-D-ribosyl)imidazole-4-carboxamide + L-glutamine = D-erythro-1-(imidazol-4-yl)glycerol 3-phosphate + 5-amino-1-(5-phospho-beta-D-ribosyl)imidazole-4-carboxamide + L-glutamate + H(+) (RHEA:24793)
Pathways recorded on its proteins:
- Amino-acid biosynthesis; L-histidine biosynthesis; L-histidine from 5-phospho-alpha-D-ribose 1-diphosphate (893)

Swiss-Prot proteins (893 in 638 organisms):
- Acaryochloris marina (strain MBIC 11017): hisH (B0BYP8)
- Acetivibrio thermocellus (strain ATCC 27405 / DSM 1237 / JCM 9322 / NBRC 103400 / NCIMB 10682 / NRRL B-4536 / VPI 7372) (Clostridium thermocellum): hisF (A3DJF7)
- Acidiphilium cryptum (strain JF-5): hisF (A5FYE5)
- Acidithiobacillus ferrooxidans (strain ATCC 23270 / DSM 14882 / CIP 104768 / NCIMB 8455) (Ferrobacillus ferrooxidans (strain ATCC 23270)): hisF (B7JA19)
- Acidithiobacillus ferrooxidans (strain ATCC 53993 / BNL-5-31) (Leptospirillum ferrooxidans (ATCC 53993)): hisF (B5EQF2)
- Acidobacterium capsulatum (strain ATCC 51196 / DSM 11244 / BCRC 80197 / JCM 7670 / NBRC 15755 / NCIMB 13165 / 161): hisF (C1FAD8)
- Acidovorax ebreus (strain TPSY) (Diaphorobacter sp. (strain TPSY)): hisF (B9MDW3)
- Acidovorax sp. (strain JS42): hisF (A1W444)
- Acinetobacter baumannii (strain AB0057): hisF (B7IBD7)
- Acinetobacter baumannii (strain AB307-0294): hisF (B7GVJ5)
- Acinetobacter baumannii (strain ACICU): hisF (B2I0P3)
- Acinetobacter baumannii (strain ATCC 17978 / DSM 105126 / CIP 53.77 / LMG 1025 / NCDC KC755 / 5377): hisF (A3M9P1)
- Acinetobacter baylyi (strain ATCC 33305 / BD413 / ADP1): hisH (Q6F7A7), hisF (Q6F799)
- Actinobacillus pleuropneumoniae serotype 7 (strain AP76): hisF (B3GZH3)
- Actinobacillus succinogenes (strain ATCC 55618 / DSM 22257 / CCUG 43843 / 130Z): hisF (A6VQ74)
- Aeromonas hydrophila subsp. hydrophila (strain ATCC 7966 / DSM 30187 / BCRC 13018 / CCUG 14551 / JCM 1027 / KCTC 2358 / NCIMB 9240 / NCTC 8049): hisF (A0KKB0)
- Aeromonas salmonicida (strain A449): hisF (A4SMQ4)
- Afipia carboxidovorans (strain ATCC 49405 / DSM 1227 / KCTC 32145 / OM5) (Oligotropha carboxidovorans): hisF (B6JCG5)
- Agrobacterium fabrum (strain C58 / ATCC 33970) (Agrobacterium tumefaciens (strain C58)): hisH (P58788), hisF (P58799)
- Akkermansia muciniphila (strain ATCC BAA-835 / DSM 22959 / JCM 33894 / BCRC 81048 / CCUG 64013 / CIP 107961 / Muc): hisF (B2UQA2)
- Albidiferax ferrireducens (strain ATCC BAA-621 / DSM 15236 / T118) (Rhodoferax ferrireducens): hisF (Q21U91)
- Alcanivorax borkumensis (strain ATCC 700651 / DSM 11573 / NCIMB 13689 / SK2): hisF (Q0VM72)
- Aliarcobacter butzleri (strain RM4018) (Arcobacter butzleri): hisF (A8EQW5)
- Aliivibrio fischeri (strain ATCC 700601 / ES114) (Vibrio fischeri): hisH (Q5E635), hisF (Q5E633)
- Aliivibrio fischeri (strain MJ11) (Vibrio fischeri): hisF (B5FDA4)
- Aliivibrio salmonicida (strain LFI1238) (Vibrio salmonicida (strain LFI1238)): hisF (B6EJ93)
- Alkalilimnicola ehrlichii (strain ATCC BAA-1101 / DSM 17681 / MLHE-1): hisF (Q0A5D3)
- Alkaliphilus metalliredigens (strain QYMF): hisF (A6TKT6)
- Alteromonas mediterranea (strain DSM 17117 / CIP 110805 / LMG 28347 / Deep ecotype): hisF (B4RU62)
- Anoxybacillus flavithermus (strain DSM 21510 / WK1): hisF (B7GL45)
- Aquifex aeolicus (strain VF5): hisH (O66943), hisF (O66567)
- Arabidopsis thaliana (Mouse-ear cress): HISN4 (Q9SZ30)
- Archaeoglobus fulgidus (strain ATCC 49558 / DSM 4304 / JCM 9628 / NBRC 100126 / VC-16): hisH (O28019), hisF (O29439)
- Aromatoleum aromaticum (strain DSM 19018 / LMG 30748 / EbN1) (Azoarcus sp. (strain EbN1)): hisH (Q5P793), hisF (Q5P795)
- Arthrobacter sp. (strain FB24): hisF (A0JVK5)
- Aspergillus nidulans (strain FGSC A4 / ATCC 38163 / CBS 112.46 / NRRL 194 / M139) (Emericella nidulans): hisHF (Q9P4P9)
- Azoarcus olearius: hisF (A1KAV4)
- Azobacteroides pseudotrichonymphae genomovar. CFP2: hisF (B6YQ30)
- Azorhizobium caulinodans (strain ATCC 43989 / DSM 5975 / JCM 20966 / LMG 6465 / NBRC 14845 / NCIMB 13405 / ORS 571): hisF (A8HYT7)
- Azospirillum brasilense: hisH (P18785), hisF (P26721)
- Azotobacter vinelandii (strain DJ / ATCC BAA-1303): hisF (C1DJD3)
- Bacillus anthracis: hisH (Q81T60), hisF (Q81T58)
- Bacillus anthracis (strain A0248): hisH (C3P504), hisF (C3P506)
- Bacillus anthracis (strain CDC 684 / NRRL 3495): hisH (C3L9P9), hisF (C3L9P7)
- Bacillus cereus (strain 03BB102): hisH (C1EMQ5), hisF (C1EMQ7)
- Bacillus cereus (strain AH187): hisH (B7HKD2), hisF (B7HKD4)
- Bacillus cereus (strain AH820): hisH (B7JFZ3), hisF (B7JFZ5)
- Bacillus cereus (strain ATCC 10987 / NRS 248): hisH (P61778), hisF (P62449)
- Bacillus cereus (strain ATCC 14579 / DSM 31 / CCUG 7414 / JCM 2152 / NBRC 15305 / NCIMB 9373 / NCTC 2599 / NRRL B-3711): hisH (Q81G04), hisF (Q81G02)
- Bacillus cereus (strain B4264): hisH (B7HHG3), hisF (B7HHG5)
- Bacillus cereus (strain G9842): hisH (B7INA1), hisF (B7INA3)
- Bacillus cereus (strain Q1): hisH (B9IUZ8), hisF (B9IV00)
- Bacillus cereus (strain ZK / E33L): hisH (Q63DX0), hisF (Q63DW8)
- Bacillus cytotoxicus (strain DSM 22905 / CIP 110041 / 391-98 / NVH 391-98): hisH (A7GMU8), hisF (A7GMV0)
- Bacillus licheniformis (strain ATCC 14580 / DSM 13 / JCM 2505 / CCUG 7422 / NBRC 12200 / NCIMB 9375 / NCTC 10341 / NRRL NRS-1264 / Gibson 46): hisH (Q65EG1), hisF (Q65EG3)
- Bacillus mycoides (strain KBAB4) (Bacillus weihenstephanensis): hisH (A9VLH5), hisF (A9VLH7)
- Bacillus pumilus (strain SAFR-032): hisH (A8FHR1), hisF (A8FHQ9)
- Bacillus subtilis (strain 168): hisH (O34565), hisF (O34727)
- Bacillus thuringiensis (strain Al Hakam): hisH (A0RBM0), hisF (A0RBM2)
- Bacillus thuringiensis subsp. konkukian (strain 97-27): hisH (Q6HLE5), hisF (Q6HLE3)
- Bacillus velezensis (strain DSM 23117 / BGSC 10A6 / LMG 26770 / FZB42) (Bacillus amyloliquefaciens subsp. plantarum): hisH (A7Z964), hisF (A7Z962)
- Bacteroides fragilis (strain ATCC 25285 / DSM 2151 / CCUG 4856 / JCM 11019 / LMG 10263 / NCTC 9343 / Onslow / VPI 2553 / EN-2): hisH (Q5LBD5), hisF (Q5LBD7)
- Bacteroides fragilis (strain YCH46): hisH (Q64RT0), hisF (Q64RT2)
- Bacteroides thetaiotaomicron (strain ATCC 29148 / DSM 2079 / JCM 5827 / CCUG 10774 / NCTC 10582 / VPI-5482 / E50): hisH (Q8A7Z4), hisF (Q8A7Z6)
- Baumannia cicadellinicola subsp. Homalodisca coagulata: hisF (Q1LT72)
- Bdellovibrio bacteriovorus (strain ATCC 15356 / DSM 50701 / NCIMB 9529 / HD100): hisH (P60597)
- Beijerinckia indica subsp. indica (strain ATCC 9039 / DSM 1715 / NCIMB 8712): hisF (B2ICL0)
- Beutenbergia cavernae (strain ATCC BAA-8 / DSM 12333 / CCUG 43141 / JCM 11478 / NBRC 16432 / NCIMB 13614 / HKI 0122): hisF (C5BV99)
- Bifidobacterium adolescentis (strain ATCC 15703 / DSM 20083 / NCTC 11814 / E194a): hisF (A1A1I5)
- Bifidobacterium animalis subsp. lactis (strain AD011): hisF (B8DUB2)
- Bifidobacterium longum (strain DJO10A): hisF (B3DRT8)
- Bifidobacterium longum (strain NCC 2705): hisH (Q8G4S6), hisF (Q8G6F7)
- Bifidobacterium longum subsp. infantis (strain ATCC 15697 / DSM 20088 / JCM 1222 / NCTC 11817 / S12): hisF (B7GQS5)
- Blochmanniella floridana: hisH (Q7VQW7), hisF (Q7VQW5)
- Blochmanniella pennsylvanica (strain BPEN): hisH (Q492K0), hisF (Q494D6)
- Bordetella avium (strain 197N): hisF (Q2KTT1)
- Bordetella bronchiseptica (strain ATCC BAA-588 / NCTC 13252 / RB50) (Alcaligenes bronchisepticus): hisH (Q7WDY1), hisF (Q7WDX9)
- Bordetella parapertussis (strain 12822 / ATCC BAA-587 / NCTC 13253): hisH (Q7W2Y1), hisF (Q7W2X9)
- Bordetella pertussis (strain Tohama I / ATCC BAA-589 / NCTC 13251): hisH (Q7VSY8), hisF (Q7VSY6)
- Bradyrhizobium diazoefficiens (strain JCM 10833 / BCRC 13528 / IAM 13628 / NBRC 14792 / USDA 110): hisH (Q89WM6), hisF (Q89WM4)
- Bradyrhizobium sp. (strain BTAi1 / ATCC BAA-1182): hisF (A5E8E5)
- Bradyrhizobium sp. (strain ORS 278): hisF (A4YJV5)
- Brevibacillus brevis (strain 47 / JCM 6285 / NBRC 100599): hisF (C0Z6P4)
- Brucella abortus (strain 2308): hisH (Q2YQZ0), hisF (Q2YQY8)
- Brucella abortus (strain S19): hisF (B2S984)
- Brucella abortus biovar 1 (strain 9-941): hisH (Q57AH5), hisF (Q57AH3)
- Brucella anthropi (strain ATCC 49188 / DSM 6882 / CCUG 24695 / JCM 21032 / LMG 3331 / NBRC 15819 / NCTC 12168 / Alc 37) (Ochrobactrum anthropi): hisF (A6WX52)
- Brucella canis (strain ATCC 23365 / NCTC 10854 / RM-666): hisF (A9M9R9)
- Brucella melitensis biotype 1 (strain ATCC 23456 / CCUG 17765 / NCTC 10094 / 16M): hisH (Q8YE35), hisF (Q8YE37)
- Brucella melitensis biotype 2 (strain ATCC 23457): hisF (C0RFX3)
- Brucella ovis (strain ATCC 25840 / 63/290 / NCTC 10512): hisF (A5VT43)
- Brucella suis (strain ATCC 23445 / NCTC 10510): hisF (B0CJI6)
- Brucella suis biovar 1 (strain 1330): hisH (Q8FY09), hisF (Q8FY07)
- Buchnera aphidicola subsp. Acyrthosiphon pisum (strain APS) (Acyrthosiphon pisum symbiotic bacterium): hisH (P57204), hisF (P57206)
- Buchnera aphidicola subsp. Baizongia pistaciae (strain Bp): hisH (P59501), hisF (P59521)
- Buchnera aphidicola subsp. Diuraphis noxia: hisH (Q84I56)
- Buchnera aphidicola subsp. Melaphis rhois: hisH (Q84I55)
- Buchnera aphidicola subsp. Schizaphis graminum (strain Sg): hisH (Q9ZHE3), hisF (Q9ZHE1)
- Buchnera aphidicola subsp. Schlechtendalia chinensis: hisH (Q84I54)
- Burkholderia ambifaria (strain ATCC BAA-244 / DSM 16087 / CCUG 44356 / LMG 19182 / AMMD) (Burkholderia cepacia (strain AMMD)): hisF (Q0BIW4)
- Burkholderia ambifaria (strain MC40-6): hisF (B1YRW1)
- Burkholderia cenocepacia (strain ATCC BAA-245 / DSM 16553 / LMG 16656 / NCTC 13227 / J2315 / CF5610) (Burkholderia cepacia (strain J2315)): hisF (B4E641)
- Burkholderia cenocepacia (strain HI2424): hisF (A0K3V8)
- Burkholderia lata (strain ATCC 17760 / DSM 23089 / LMG 22485 / NCIMB 9086 / R18194 / 383): hisH (Q39K87), hisF (Q39K85)
- Burkholderia mallei (strain ATCC 23344): hisH (Q62GE3), hisF (Q62GE5)
- Burkholderia mallei (strain NCTC 10229): hisF (A2S754)
- Burkholderia mallei (strain NCTC 10247): hisF (A3MPU4)
- Burkholderia mallei (strain SAVP1): hisF (A1V8H5)
- Burkholderia multivorans (strain ATCC 17616 / 249): hisH (Q845U9), hisF (Q845U7)
- Burkholderia orbicola (strain AU 1054): hisF (Q1BS31)
- Burkholderia orbicola (strain MC0-3): hisF (B1JUA5)
- Burkholderia pseudomallei (strain 1106a): hisF (A3P027)
- Burkholderia pseudomallei (strain 1710b): hisH (Q3JN00), hisF (Q3JN02)
- Burkholderia pseudomallei (strain 668): hisF (A3NE93)
- Burkholderia pseudomallei (strain K96243): hisH (Q63Q90), hisF (Q63Q92)
- Burkholderia thailandensis (strain ATCC 700388 / DSM 13276 / CCUG 48851 / CIP 106301 / E264): hisF (Q2SUA8)
- Burkholderia vietnamiensis (strain G4 / LMG 22486) (Burkholderia cepacia (strain R1808)): hisF (A4JAW9)
- Caldanaerobacter subterraneus subsp. tengcongensis (strain DSM 15242 / JCM 11007 / NBRC 100824 / MB4) (Thermoanaerobacter tengcongensis): hisH (Q8R883), hisF (Q8R885)
- Campylobacter concisus (strain 13826): hisF (A7ZGB2)
- Campylobacter curvus (strain 525.92): hisF (A7GVW5)
- Campylobacter fetus subsp. fetus (strain 82-40): hisF (A0RRT8)
- Campylobacter hominis (strain ATCC BAA-381 / DSM 21671 / CCUG 45161 / LMG 19568 / NCTC 13146 / CH001A): hisF (A7I416)
- Campylobacter jejuni (strain RM1221): hisH1 (Q5HT90), hisH2 (Q5HSJ1), hisF (Q5HSI8)
- Campylobacter jejuni subsp. doylei (strain ATCC BAA-1458 / RM4099 / 269.97): hisF (A7H5V4)
- Campylobacter jejuni subsp. jejuni serotype O:2 (strain ATCC 700819 / NCTC 11168): hisH1 (Q0P8U2), hisH2 (Q9PM75), hisF1 (Q9PM72), hisF2 (Q0P8U3)
- Campylobacter jejuni subsp. jejuni serotype O:23/36 (strain 81-176): hisH1 (A1W0U9), hisF2 (A1W0U8)
- Campylobacter jejuni subsp. jejuni serotype O:6 (strain 81116 / NCTC 11828): hisF (A8FNR4)
- Campylobacter lari (strain RM2100 / D67 / ATCC BAA-1060): hisF (B9KEI4)
- Carboxydothermus hydrogenoformans (strain ATCC BAA-161 / DSM 6008 / Z-2901): hisH (Q3AD50), hisF (Q3AD48)
- Caulobacter sp. (strain K31): hisF (B0T798)
- Caulobacter vibrioides (strain ATCC 19089 / CIP 103742 / CB 15) (Caulobacter crescentus): hisH (Q9A231), hisF (Q9A229)
- Caulobacter vibrioides (strain NA1000 / CB15N) (Caulobacter crescentus): hisF (B8GW15)
- Cellvibrio japonicus (strain Ueda107) (Pseudomonas fluorescens subsp. cellulosa): hisF (B3PGA4)
- Cereibacter sphaeroides (strain ATCC 17023 / DSM 158 / JCM 6121 / CCUG 31486 / LMG 2827 / NBRC 12203 / NCIMB 8253 / ATH 2.4.1.) (Rhodobacter sphaeroides): hisH (O33565), hisF (P50937)
- Cereibacter sphaeroides (strain ATCC 17025 / ATH 2.4.3) (Rhodobacter sphaeroides): hisF (A4WUS8)
- Cereibacter sphaeroides (strain ATCC 17029 / ATH 2.4.9) (Rhodobacter sphaeroides): hisF (A3PI62)
- Cereibacter sphaeroides (strain KD131 / KCTC 12085) (Rhodobacter sphaeroides): hisF (B9KPC8)
- Chelativorans sp. (strain BNC1): hisF (Q11CK7)
- Chlorobaculum parvum (strain DSM 263 / NCIMB 8327) (Chlorobium vibrioforme subsp. thiosulfatophilum): hisF (B3QQ00)
- Chlorobaculum tepidum (strain ATCC 49652 / DSM 12025 / NBRC 103806 / TLS) (Chlorobium tepidum): hisH (Q8KF56), hisF (Q8KCB0)
- Chlorobium chlorochromatii (strain CaD3): hisH (Q3AT63), hisF (Q3ATG0)
- Chlorobium limicola (strain DSM 245 / NBRC 103803 / 6330): hisF (B3EEF2)
- Chlorobium luteolum (strain DSM 273 / BCRC 81028 / 2530) (Pelodictyon luteolum): hisH (Q3B286), hisF (Q3B2Q6)
- Chlorobium phaeobacteroides (strain BS1): hisF (B3EKW7)
- Chlorobium phaeobacteroides (strain DSM 266 / SMG 266 / 2430): hisF (A1BHP6)
- Chlorobium phaeovibrioides (strain DSM 265 / 1930) (Prosthecochloris vibrioformis (strain DSM 265)): hisF (A4SFU1)
- Chloroflexus aggregans (strain MD-66 / DSM 9485): hisH (B8G9S3), hisF (B8GBF3)
- Chloroflexus aurantiacus (strain ATCC 29364 / DSM 637 / Y-400-fl): hisH (B9LI74), hisF (B9LFN2)
- Chloroflexus aurantiacus (strain ATCC 29366 / DSM 635 / J-10-fl): hisH (A9WD25), hisF (A9WD80)
- Chloroherpeton thalassium (strain ATCC 35110 / GB-78): hisF (B3QSI0)
- Christiangramia forsetii (strain DSM 17595 / CGMCC 1.15422 / KT0803) (Gramella forsetii): hisF (A0M283)
- Chromobacterium violaceum (strain ATCC 12472 / DSM 30191 / JCM 1249 / CCUG 213 / NBRC 12614 / NCIMB 9131 / NCTC 9757 / MK): hisH (Q7P0F1), hisF (Q7P0E9)
- Chromohalobacter israelensis (strain ATCC BAA-138 / DSM 3043 / CIP 106854 / NCIMB 13768 / 1H11) (Chromohalobacter salexigens): hisF (Q1R080)
- Citrifermentans bemidjiense (strain ATCC BAA-1014 / DSM 16622 / JCM 12645 / Bem) (Geobacter bemidjiensis): hisF (B5EDR4)
- Citrobacter koseri (strain ATCC BAA-895 / CDC 4225-83 / SGSC4696): hisF (A8AEJ9)
- Clavibacter michiganensis subsp. michiganensis (strain NCPPB 382): hisF (A5CRW2)
- Clostridioides difficile (strain 630) (Peptoclostridium difficile): hisF (Q18C74)
- Clostridium acetobutylicum (strain ATCC 824 / DSM 792 / JCM 1419 / IAM 19013 / LMG 5710 / NBRC 13948 / NRRL B-527 / VKM B-1787 / 2291 / W): hisH (Q97KI0), hisF (Q97KH8)
- Clostridium beijerinckii (strain ATCC 51743 / NCIMB 8052) (Clostridium acetobutylicum): hisF (A6LT22)
- Clostridium botulinum (strain 657 / Type Ba4): hisF (C3KVX6)
- Clostridium botulinum (strain ATCC 19397 / Type A): hisF (A7FU82)
- Clostridium botulinum (strain Alaska E43 / Type E3): hisF (B2UX20)
- Clostridium botulinum (strain Hall / ATCC 3502 / NCTC 13319 / Type A): hisF (A5I246)
- Clostridium botulinum (strain Kyoto / Type A2): hisF (C1FN42)
- Clostridium botulinum (strain Langeland / NCTC 10281 / Type F): hisF (A7GDQ7)
- Clostridium botulinum (strain Okra / Type B1): hisF (B1ILB0)
- Colwellia psychrerythraea (strain 34H / ATCC BAA-681) (Vibrio psychroerythus): hisH (Q47XB5), hisF (Q47XB3)
- Corynebacterium aurimucosum (strain ATCC 700975 / DSM 44827 / CIP 107346 / CN-1) (Corynebacterium nigricans): hisF (C3PHA6)
- Corynebacterium diphtheriae (strain ATCC 700971 / NCTC 13129 / Biotype gravis): hisH (P60598), hisF (P60714)
- Corynebacterium efficiens (strain DSM 44549 / YS-314 / AJ 12310 / JCM 11189 / NBRC 100395): hisH (Q8FNZ6), hisF (Q8FNZ9)
- Corynebacterium glutamicum (strain ATCC 13032 / DSM 20300 / JCM 1318 / BCRC 11384 / CCUG 27702 / LMG 3730 / NBRC 12168 / NCIMB 10025 / NRRL B-2784 / 534): hisH (O69043), hisF (O31139)
- Corynebacterium glutamicum (strain R): hisF (A4QFF9)
- Corynebacterium jeikeium (strain K411): hisH (Q4JW55), hisF (Q4JW52)
- Corynebacterium urealyticum (strain ATCC 43042 / DSM 7109): hisF (B1VH88)
- Cronobacter sakazakii (strain ATCC BAA-894) (Enterobacter sakazakii): hisF (A7MHE1)
- Cupriavidus metallidurans (strain ATCC 43123 / DSM 2839 / NBRC 102507 / CH34) (Ralstonia metallidurans): hisF (Q1LIB2)
- Cupriavidus necator (strain ATCC 17699 / DSM 428 / KCTC 22496 / NCIMB 10442 / H16 / Stanier 337) (Ralstonia eutropha): hisF (Q0K693)
- Cupriavidus pinatubonensis (strain JMP 134 / LMG 1197) (Cupriavidus necator (strain JMP 134)): hisH (Q46WL6), hisF (Q46WL8)
- Cupriavidus taiwanensis (strain DSM 17343 / BCRC 17206 / CCUG 44338 / CIP 107171 / LMG 19424 / R1) (Ralstonia taiwanensis (strain LMG 19424)): hisF (B3R794)
- Cutibacterium acnes (strain DSM 16379 / KPA171202) (Propionibacterium acnes): hisH (Q6A8L2), hisF (Q6A7Y8)
- Cyanidioschyzon merolae (strain NIES-3377 / 10D) (Unicellular red alga): hisH (Q85FY4)
- Cyanidium caldarium (Red alga): hisH (Q9TLQ8)
- Cyanophora paradoxa: hisH (P48262)
- Cyanothece sp. (strain PCC 7425 / ATCC 29141): hisH (B8HUR1)
- Cytophaga hutchinsonii (strain ATCC 33406 / DSM 1761 / CIP 103989 / NBRC 15051 / NCIMB 9469 / D465): hisF (Q11VM1)
- Dechloromonas aromatica (strain RCB): hisH (Q47AM1), hisF (Q47AM3)
- Dehalococcoides mccartyi (strain ATCC BAA-2100 / JCM 16839 / KCTC 5957 / BAV1): hisF (A5FQI9)
- Dehalococcoides mccartyi (strain ATCC BAA-2266 / KCTC 15142 / 195) (Dehalococcoides ethenogenes (strain 195)): hisH (Q3Z7F2), hisF (Q3Z7F5)
- Dehalococcoides mccartyi (strain CBDB1): hisH (Q3ZY50), hisF (Q3ZY29)
- Deinococcus geothermalis (strain DSM 11300 / CIP 105573 / AG-3a): hisF (Q1IX39)
- Deinococcus radiodurans (strain ATCC 13939 / DSM 20539 / JCM 16871 / CCUG 27074 / LMG 4051 / NBRC 15346 / NCIMB 9279 / VKM B-1422 / R1): hisH (Q9RX89), hisF (Q9RWD7)
- Delftia acidovorans (strain DSM 14801 / SPH-1): hisF (A9BXA1)
- Desulfatibacillum aliphaticivorans: hisF (B8FFL4)
- Desulfitobacterium hafniense (strain DSM 10664 / DCB-2): hisH (B8FP22), hisF (B8FP24)
- Desulfitobacterium hafniense (strain Y51): hisH (Q24QJ3), hisF (Q24QJ5)
- Desulforamulus reducens (strain ATCC BAA-1160 / DSM 100696 / MI-1) (Desulfotomaculum reducens): hisF (A4J707)
- Desulforapulum autotrophicum (strain ATCC 43914 / DSM 3382 / VKM B-1955 / HRM2) (Desulfobacterium autotrophicum): hisF (C0Q9D3)
- Desulforudis audaxviator (strain MP104C): hisF (B1I556)
- Desulfosudis oleivorans (strain DSM 6200 / JCM 39069 / Hxd3) (Desulfococcus oleovorans): hisF (A8ZVD2)
- Desulfovibrio desulfuricans (strain ATCC 27774 / DSM 6949 / MB): hisH (B8J215), hisF (B8J216)
- Dictyoglomus thermophilum (strain ATCC 35947 / DSM 3960 / H-6-12): hisF (B5YE90)
- Dictyoglomus turgidum (strain DSM 6724 / Z-1310): hisF (B8E2C8)
- Dinoroseobacter shibae (strain DSM 16493 / NCIMB 14021 / DFL 12): hisF (A8LHX5)
- Ectopseudomonas mendocina (strain ymp) (Pseudomonas mendocina): hisF (A4Y083)
- Edwardsiella ictaluri (strain 93-146): hisF (C5BG16)
- Elusimicrobium minutum (strain Pei191): hisF (B2KEU8)
- Endomicrobium trichonymphae: hisF (B1H0E6)
- Enterobacter sp. (strain 638): hisF (A4WC74)
- Escherichia coli (strain 55989 / EAEC): hisF (B7L9Q2)
- Escherichia coli (strain ATCC 8739 / DSM 1576 / NBRC 3972 / NCIMB 8545 / WDCM 00012 / Crooks): hisF (B1IZ49)
- Escherichia coli (strain K12 / DH10B): hisF (B1X6W2)
- Escherichia coli (strain K12 / MC4100 / BW2952): hisF (C4ZSB4)
- Escherichia coli (strain K12): hisH (P60595), hisF (P60664)
- Escherichia coli (strain SE11): hisF (B6I896)
- Escherichia coli (strain SMS-3-5 / SECEC): hisF (B1LP16)
- Escherichia coli (strain UTI89 / UPEC): hisF (Q1RA48)
- Escherichia coli O127:H6 (strain E2348/69 / EPEC): hisF (B7UT62)
- Escherichia coli O139:H28 (strain E24377A / ETEC): hisF (A7ZNJ7)
- Escherichia coli O157:H7: hisH (P58237), hisF (P60665)
- Escherichia coli O157:H7 (strain EC4115 / EHEC): hisF (B5YU81)
- Escherichia coli O17:K52:H18 (strain UMN026 / ExPEC): hisF (B7NC65)
- Escherichia coli O1:K1 / APEC: hisF (A1ACN7)
- Escherichia coli O45:K1 (strain S88 / ExPEC): hisF (B7MDH9)
- Escherichia coli O6:H1 (strain CFT073 / ATCC 700928 / UPEC): hisH (P60596), hisF (Q8FG48)
- Escherichia coli O6:K15:H31 (strain 536 / UPEC): hisF (Q0TG62)
- Escherichia coli O7:K1 (strain IAI39 / ExPEC): hisF (B7NQG5)
- Escherichia coli O8 (strain IAI1): hisF (B7M404)
- Escherichia coli O81 (strain ED1a): hisF (B7MWU3)
- Escherichia coli O9:H4 (strain HS): hisF (A8A1P9)
- Escherichia fergusonii (strain ATCC 35469 / DSM 13698 / CCUG 18766 / IAM 14443 / JCM 21226 / LMG 7866 / NBRC 102419 / NCTC 12128 / CDC 0568-73): hisF (B7LUF6)
- Exiguobacterium artemiae (strain DSM 17290 / CCUG 55495 / CIP 109462 / JCM 13490 / 255-15) (Exiguobacterium sibiricum): hisH (B1YL11), hisF (B1YL09)
- Exiguobacterium sp. (strain ATCC BAA-1283 / AT1b): hisF (C4L176)
- Flavobacterium johnsoniae (strain ATCC 17061 / DSM 2064 / JCM 8514 / BCRC 14874 / CCUG 350202 / NBRC 14942 / NCIMB 11054 / UW101) (Cytophaga johnsonae): hisF (A5FFX6)
- Flavobacterium psychrophilum (strain ATCC 49511 / DSM 21280 / CIP 103535 / JIP02/86): hisF (A6GY75)
- Francisella philomiragia subsp. philomiragia (strain ATCC 25017 / CCUG 19701 / FSC 153 / O#319-036): hisF (B0TY41)
- Frankia casuarinae (strain DSM 45818 / CECT 9043 / HFP020203 / CcI3): hisF (Q2J8L3)
- Geobacillus kaustophilus (strain HTA426): hisH (Q5KVC8), hisF (Q5KVD0)
- Geobacillus sp. (strain WCH70): hisH (C5D7P0), hisF (C5D7N8)
- Geobacillus thermodenitrificans (strain NG80-2): hisH (A4ISR4), hisF (A4ISR2)
- Geobacter metallireducens (strain ATCC 53774 / DSM 7210 / GS-15): hisH (Q39YP4), hisF (Q39YP2)
- Geobacter sp. (strain M21): hisF (C6E7F4)
- Geobacter sulfurreducens (strain ATCC 51573 / DSM 12127 / PCA): hisH (P60599), hisF (P60715)
- Geotalea daltonii (strain DSM 22248 / JCM 15807 / FRC-32) (Geobacter daltonii): hisF (B9M0M0)
- Geotalea uraniireducens (strain Rf4) (Geobacter uraniireducens): hisF (A5G8S9)
- Gloeobacter violaceus (strain ATCC 29082 / PCC 7421): hisH (Q7NNK4), hisF (Q7NDC1)
- Gloeothece citriformis (strain PCC 7424) (Cyanothece sp. (strain PCC 7424)): hisH (B7KGN3)
- Gluconacetobacter diazotrophicus (strain ATCC 49037 / DSM 5601 / CCUG 37298 / CIP 103539 / LMG 7603 / PAl5): hisF (A9GZW9)
- Gluconobacter oxydans (strain 621H) (Gluconobacter suboxydans): hisH (Q5FTN5), hisF (Q5FTN3)
- Granulibacter bethesdensis (strain ATCC BAA-1260 / CGDNIH1): hisH (Q0BPX1)
- Haemophilus influenzae (strain 86-028NP): hisH (Q4QN71), hisF (Q4QN69)
- Haemophilus influenzae (strain ATCC 51907 / DSM 11121 / KW20 / Rd): hisH (P44340), hisF (P44436)
- Haemophilus influenzae (strain PittEE): hisF (A5UA15)
- Hahella chejuensis (strain KCTC 2396): hisF (Q2SMB2)
- Halalkalibacterium halodurans (strain ATCC BAA-125 / DSM 18197 / FERM 7344 / JCM 9153 / C-125) (Bacillus halodurans): hisH (Q9K6Z4), hisF (Q9K6Z6)
- Haloarcula marismortui (strain ATCC 43049 / DSM 3752 / JCM 8966 / VKM B-1809) (Halobacterium marismortui): hisH (Q5UYV3), hisF (Q5V2C9)
- Halobacterium salinarum (strain ATCC 29341 / DSM 671 / R1): hisF (B0R4B2)
- Halobacterium salinarum (strain ATCC 700922 / JCM 11081 / NRC-1) (Halobacterium halobium): hisH (Q9HNI6), hisF (Q9HR52)
- Haloquadratum walsbyi (strain DSM 16790 / HBSQ001): hisF (Q18JI3)
- Halorhodospira halophila (strain DSM 244 / SL1) (Ectothiorhodospira halophila (strain DSM 244 / SL1)): hisF (A1WW05)
- Halothermothrix orenii (strain H 168 / OCM 544 / DSM 9562): hisF (B8D116)
- Helicobacter hepaticus (strain ATCC 51449 / 3B1): hisH (Q7VIW9), hisF (Q7VGZ1)
- Heliobacterium mobile (Heliobacillus mobilis): hisF (Q8GDQ6)
- Heliobacterium modesticaldum (strain ATCC 51547 / Ice1): hisF (B0TDM7)
- Herminiimonas arsenicoxydans: hisF (A4G9I6)
- Herpetosiphon aurantiacus (strain ATCC 23779 / DSM 785 / 114-95): hisH (A9B5I2), hisF (A9B5I5)
- Hydrogenobaculum sp. (strain Y04AAS1): hisF (B4U7M4)
- Hydrogenovibrio crunogenus (strain DSM 25203 / XCL-2) (Thiomicrospira crunogena): hisH (Q31E66), hisF (Q31E64)
- Hyphomonas neptunium (strain ATCC 15444): hisF (Q0C643)
- Idiomarina loihiensis (strain ATCC BAA-735 / DSM 15497 / L2-TR): hisH (Q5QWQ7), hisF (Q5QWQ5)
- Ignicoccus hospitalis (strain KIN4/I / DSM 18386 / JCM 14125): hisF (A8AAK3)
- Jannaschia sp. (strain CCS1): hisF (Q28NK0)
- Janthinobacterium sp. (strain Marseille) (Minibacterium massiliensis): hisF (A6T376)
- Kineococcus radiotolerans (strain ATCC BAA-149 / DSM 14245 / SRS30216): hisF (A6WC96)
- Klebsiella oxytoca: hisF (P45603)
- Klebsiella pneumoniae subsp. pneumoniae (strain ATCC 700721 / MGH 78578): hisF (A6TBC8)
- Klebsiella variicola (strain 342) (Klebsiella pneumoniae): hisF (B5XPE2)
- Kocuria rhizophila (strain ATCC 9341 / DSM 348 / NBRC 103217 / DC2201): hisF (B2GGU9)
- Koribacter versatilis (strain Ellin345): hisF (Q1IKB2)
- Lachnoclostridium phytofermentans (strain ATCC 700394 / DSM 18823 / ISDg) (Clostridium phytofermentans): hisF (A9KP30)
- Lacticaseibacillus casei (strain BL23) (Lactobacillus casei): hisH (B3WED3), hisF (B3WED1)
- Lacticaseibacillus paracasei (strain ATCC 334 / BCRC 17002 / CCUG 31169 / CIP 107868 / KCTC 3260 / NRRL B-441) (Lactobacillus paracasei): hisH (Q039B3), hisF (Q039B5)
- Lactiplantibacillus plantarum (strain ATCC BAA-793 / NCIMB 8826 / WCFS1) (Lactobacillus plantarum): hisH (Q88UE1), hisF (Q88UE3)
- Lactococcus lactis subsp. cremoris (strain MG1363): hisF (A2RKR7)
- Lactococcus lactis subsp. cremoris (strain SK11): hisF (Q02YX1)
- Lactococcus lactis subsp. lactis (strain IL1403) (Streptococcus lactis): hisH (Q02132), hisF (Q02133)
- Laribacter hongkongensis (strain HLHK9): hisF (C1DAK5)
- Legionella pneumophila: hisH (Q9RDX3), hisF (Q9RDX2)
- Legionella pneumophila (strain Lens): hisH1 (Q5WYE9), hisH2 (Q5WX94)
- Legionella pneumophila (strain Paris): hisH1 (Q5X6Z7), hisH2 (Q5X5X2)
- Legionella pneumophila subsp. pneumophila (strain Philadelphia 1 / ATCC 33152 / DSM 7513): hisH1 (Q5ZXI1), hisH2 (Q5ZW90)
- Leifsonia xyli subsp. xyli (strain CTCB07): hisH (Q6AE14), hisF (Q6AF73)
- Leptospira biflexa serovar Patoc (strain Patoc 1 / ATCC 23582 / Paris): hisF (B0SRP0)
- Leptospira biflexa serovar Patoc (strain Patoc 1 / Ames): hisF (B0S8V2)
- Leptospira borgpetersenii: hisH (Q9ZGM1), hisF (Q9ZGM0)
- Leptospira borgpetersenii serovar Hardjo-bovis (strain JB197): hisF (Q04SA6)
- Leptospira borgpetersenii serovar Hardjo-bovis (strain L550): hisF (Q050D2)
- Leptospira interrogans: hisH (Q9S4H8), hisF (Q9S4H7)
- Leptospira interrogans serogroup Icterohaemorrhagiae serovar Lai (strain 56601): hisH (P59118), hisF (P59119)
- Leptospira interrogans serogroup Icterohaemorrhagiae serovar copenhageni (strain Fiocruz L1-130): hisH (P61780), hisF (P62451)
- Leuconostoc mesenteroides subsp. mesenteroides (strain ATCC 8293 / DSM 20343 / BCRC 11652 / CCM 1803 / JCM 6124 / NCDO 523 / NBRC 100496 / NCIMB 8023 / NCTC 12954 / NRRL B-1118 / 37Y): hisF (Q03VY0)
- Limosilactobacillus fermentum (strain NBRC 3956 / LMG 18251) (Lactobacillus fermentum): hisF (B2GBR5)
- Listeria innocua serovar 6a (strain ATCC BAA-680 / CLIP 11262): hisH (Q92E86), hisF (Q92E88)
- Listeria monocytogenes serotype 4a (strain HCC23): hisH (B8DA60), hisF (B8DA62)
- Listeria monocytogenes serotype 4b (strain CLIP80459): hisH (C1L0J4), hisF (C1L0J2)
- Listeria monocytogenes serotype 4b (strain F2365): hisH (Q722Y5), hisF (Q722Y7)
- Listeria monocytogenes serovar 1/2a (strain ATCC BAA-679 / EGD-e): hisH (Q8Y9G3), hisF (Q8Y9G5)
- Listeria welshimeri serovar 6b (strain ATCC 35897 / DSM 20650 / CCUG 15529 / CIP 8149 / NCTC 11857 / SLCC 5334 / V8): hisH (A0AG17), hisF (A0AG15)
- Lysinibacillus sphaericus (strain C3-41): hisF (B1HVQ1)
- Magnetococcus marinus (strain ATCC BAA-1437 / JCM 17883 / MC-1): hisF (A0LCF3)
- Mannheimia succiniciproducens (strain KCTC 0769BP / MBEL55E): hisH (Q65RB8), hisF (Q65RC1)
- Maricaulis maris (strain MCS10) (Caulobacter maris): hisF (Q0AP84)
- Maridesulfovibrio salexigens (strain ATCC 14822 / DSM 2638 / NCIMB 8403 / VKM B-1763) (Desulfovibrio salexigens): hisH (C6C1X6)
- Marinobacter nauticus (strain ATCC 700491 / DSM 11845 / VT8) (Marinobacter aquaeolei): hisF (A1U5H5)

This is EC 4.3.2.10, imidazole glycerol-phosphate synthase.
Other names: IGP synthase
Class: Lyases (EC 4.-.-.-) > Carbon-nitrogen lyases (EC 4.3.-.-) > Lyases acting on amides, amidines, etc (EC 4.3.2.-)
Comments:
- The enzyme is involved in histidine biosynthesis, as well as purine nucleotide biosynthesis.
- The enzymes from archaea and bacteria are heterodimeric.
- A glutaminase component (cf. EC 3.5.1.2) produces an ammonia molecule that is transferred by a 25 A tunnel to a cyclase component, which adds it to the imidazole ring, leading to lysis of the molecule and cyclization of one of the products.
- The glutminase subunit is only active within the dimeric complex.
- In fungi and plants the two subunits are combined into a single polypeptide. (part 1 of 2)
